Organism: Klebsiella pneumoniae subsp. pneumoniae (strain ATCC 700721 / MGH 78578)

Sub-pathway: L-serine from 3-phospho-D-glycerate
Step 2 of 3: Phosphoserine aminotransferase, gene serC (KPN78578_09100), UniProt A6T700, EC 2.6.1.52
  O-phospho-L-serine + 2-oxoglutarate = 3-phosphooxypyruvate + L-glutamate [RHEA:14329]
  4-(phosphooxy)-L-threonine + 2-oxoglutarate = (R)-3-hydroxy-2-oxo-4-phosphooxybutanoate + L-glutamate [RHEA:16573]
  Cofactors: pyridoxal 5'-phosphate
  Location: Cytoplasm
  Evidence for the pathway: by sequence model

Pathway: L-serine biosynthesis (amino-acid biosynthesis) in Klebsiella pneumoniae subsp. pneumoniae (strain ATCC 700721 / MGH 78578).
